Fatty Acids, Unsaturated
Felis catus, Comparative Toxicogenomics Database, MeSH D005231

Interactions in context:
- [Fatty Acids, Unsaturated co-treated with High Fructose Corn Syrup co-treated with Sodium Glutamate] results in increased expression of ABCC3 mRNA (PMID 22144172)
- [Fatty Acids, Unsaturated co-treated with High Fructose Corn Syrup] results in increased expression of ABCC3 mRNA (PMID 22144172)
- [Fatty Acids, Unsaturated co-treated with High Fructose Corn Syrup co-treated with Sodium Glutamate] results in increased expression of ABCG8 mRNA (PMID 22144172)
- [Fatty Acids, Unsaturated co-treated with High Fructose Corn Syrup] results in increased expression of ABCG8 mRNA (PMID 22144172)
- [Fatty Acids, Unsaturated co-treated with High Fructose Corn Syrup] results in decreased expression of ACLY mRNA (PMID 22144172)
- [Fatty Acids, Unsaturated co-treated with High Fructose Corn Syrup] results in increased expression of ACSBG2 mRNA (PMID 22144172)
- [Fatty Acids, Unsaturated co-treated with High Fructose Corn Syrup] results in increased expression of ACSF2 mRNA (PMID 22144172)
- [Fatty Acids, Unsaturated co-treated with High Fructose Corn Syrup] results in increased expression of ACSL6 mRNA (PMID 22144172)
- [Fatty Acids, Unsaturated co-treated with High Fructose Corn Syrup co-treated with Sodium Glutamate] results in increased expression of AGPAT9 mRNA (PMID 22144172)
- [Fatty Acids, Unsaturated co-treated with High Fructose Corn Syrup] results in increased expression of ALDOA mRNA (PMID 22144172)
- [Fatty Acids, Unsaturated co-treated with High Fructose Corn Syrup] results in decreased expression of APOB mRNA (PMID 22144172)
- [Fatty Acids, Unsaturated co-treated with High Fructose Corn Syrup] results in increased expression of CCR1 mRNA (PMID 22144172)
- [Fatty Acids, Unsaturated co-treated with High Fructose Corn Syrup] results in increased expression of COL4A4 mRNA (PMID 22144172)
- [Fatty Acids, Unsaturated co-treated with High Fructose Corn Syrup] results in increased expression of COL5A3 mRNA (PMID 22144172)
- [Fatty Acids, Unsaturated co-treated with High Fructose Corn Syrup] results in increased expression of COL6A2 mRNA (PMID 22144172)
- [Fatty Acids, Unsaturated co-treated with High Fructose Corn Syrup] results in increased expression of COL6A3 mRNA (PMID 22144172)
- [Fatty Acids, Unsaturated co-treated with High Fructose Corn Syrup] results in increased expression of CYCS mRNA (PMID 22144172)
- [Fatty Acids, Unsaturated co-treated with High Fructose Corn Syrup co-treated with Sodium Glutamate] results in increased expression of CYP7A1 mRNA (PMID 22144172)
- [Fatty Acids, Unsaturated co-treated with High Fructose Corn Syrup] results in increased expression of CYP7A1 mRNA (PMID 22144172)
- [Fatty Acids, Unsaturated co-treated with High Fructose Corn Syrup co-treated with Sodium Glutamate] results in increased expression of DGAT1 mRNA (PMID 22144172)
- [Fatty Acids, Unsaturated co-treated with High Fructose Corn Syrup] results in decreased expression of FASN mRNA (PMID 22144172)
- [Fatty Acids, Unsaturated co-treated with High Fructose Corn Syrup] results in increased expression of FGF1 mRNA (PMID 22144172)
- [Fatty Acids, Unsaturated co-treated with High Fructose Corn Syrup] results in increased expression of FGF20 mRNA (PMID 22144172)
- [Fatty Acids, Unsaturated co-treated with High Fructose Corn Syrup co-treated with Sodium Glutamate] results in increased expression of GK mRNA (PMID 22144172)
- [Fatty Acids, Unsaturated co-treated with High Fructose Corn Syrup] results in increased expression of GPC3 mRNA (PMID 22144172)
- [Fatty Acids, Unsaturated co-treated with High Fructose Corn Syrup] results in increased expression of GPT protein (PMID 22144172)
- [Fatty Acids, Unsaturated co-treated with High Fructose Corn Syrup] results in increased expression of GSTM1 mRNA (PMID 22144172)
- [Fatty Acids, Unsaturated co-treated with High Fructose Corn Syrup] results in increased expression of GSTM4 mRNA (PMID 22144172)
- [Fatty Acids, Unsaturated co-treated with High Fructose Corn Syrup] results in increased expression of GSTM5 mRNA (PMID 22144172)
- [Fatty Acids, Unsaturated co-treated with High Fructose Corn Syrup] results in increased expression of HGF mRNA (PMID 22144172)
- [Fatty Acids, Unsaturated co-treated with High Fructose Corn Syrup] results in increased expression of HK1 mRNA (PMID 22144172)
- [Fatty Acids, Unsaturated co-treated with High Fructose Corn Syrup] results in decreased expression of HMGCR mRNA (PMID 22144172)
- [Fatty Acids, Unsaturated co-treated with High Fructose Corn Syrup] results in increased expression of HSPG2 mRNA (PMID 22144172)
- [Fatty Acids, Unsaturated co-treated with High Fructose Corn Syrup] results in increased expression of IHH mRNA (PMID 22144172)
- [Fatty Acids, Unsaturated co-treated with High Fructose Corn Syrup] results in increased expression of IL2 mRNA (PMID 22144172)
- [Fatty Acids, Unsaturated co-treated with High Fructose Corn Syrup] results in decreased expression of LDLR mRNA (PMID 22144172)
- [Fatty Acids, Unsaturated co-treated with High Fructose Corn Syrup] results in increased expression of MSR1 mRNA (PMID 22144172)
- [Fatty Acids, Unsaturated co-treated with High Fructose Corn Syrup] results in increased expression of MTA2 mRNA (PMID 22144172)
- [Fatty Acids, Unsaturated co-treated with High Fructose Corn Syrup co-treated with Sodium Glutamate] results in increased expression of PCK1 mRNA (PMID 22144172)
- [Fatty Acids, Unsaturated co-treated with High Fructose Corn Syrup] results in increased expression of PCNA mRNA (PMID 22144172)
- Sodium Glutamate inhibits the reaction [[Fatty Acids, Unsaturated co-treated with High Fructose Corn Syrup] results in increased expression of PCNA mRNA] (PMID 22144172)
- [Fatty Acids, Unsaturated co-treated with High Fructose Corn Syrup] results in increased expression of PGAM2 mRNA (PMID 22144172)
- [Fatty Acids, Unsaturated co-treated with High Fructose Corn Syrup] results in increased expression of PGAM5 mRNA (PMID 22144172)
- [Fatty Acids, Unsaturated co-treated with High Fructose Corn Syrup] results in increased expression of PLAU mRNA (PMID 22144172)
- [Fatty Acids, Unsaturated co-treated with High Fructose Corn Syrup] results in increased expression of PPARD mRNA (PMID 22144172)
- [Fatty Acids, Unsaturated co-treated with High Fructose Corn Syrup] results in increased expression of RELA mRNA (PMID 22144172)
- [Fatty Acids, Unsaturated co-treated with High Fructose Corn Syrup] results in increased expression of SIRT1 mRNA (PMID 22144172)
- [Fatty Acids, Unsaturated co-treated with High Fructose Corn Syrup] results in increased expression of SLC2A13 mRNA (PMID 22144172)
- [Fatty Acids, Unsaturated co-treated with High Fructose Corn Syrup] results in increased expression of SMO mRNA (PMID 22144172)
- [Fatty Acids, Unsaturated co-treated with High Fructose Corn Syrup co-treated with Sodium Glutamate] results in increased expression of SREBF1 mRNA (PMID 22144172)
- [Fatty Acids, Unsaturated co-treated with High Fructose Corn Syrup] results in decreased expression of SREBF1 mRNA (PMID 22144172)
- [Fatty Acids, Unsaturated co-treated with High Fructose Corn Syrup] results in increased expression of SYVN1 mRNA (PMID 22144172)
- [Fatty Acids, Unsaturated co-treated with High Fructose Corn Syrup] results in increased expression of XIAP mRNA (PMID 22144172)
- Sodium Glutamate inhibits the reaction [[Fatty Acids, Unsaturated co-treated with High Fructose Corn Syrup] results in increased expression of XIAP mRNA] (PMID 22144172)

Effects on cell and tissue processes:
- [Fatty Acids, Unsaturated co-treated with High Fructose Corn Syrup] results in increased cortisol biosynthetic process, in Serum (PMID 22144172)
- [[Fatty Acids, Unsaturated co-treated with High Fructose Corn Syrup] results in increased cortisol biosynthetic process] which results in increased abundance of Hydrocortisone, in Serum (PMID 22144172)
- [Fatty Acids, Unsaturated co-treated with High Fructose Corn Syrup] affects creatinine metabolic process, in Serum (PMID 22144172)
- [[Fatty Acids, Unsaturated co-treated with High Fructose Corn Syrup] affects creatinine metabolic process] which results in increased abundance of Creatinine, in Serum (PMID 22144172)
